Text mining of the figure suggests these Homo sapiens genes: CUEDC1, STAT3, JAK1, CCND1

Caption: CUEDC1 can directly bind to STAT3 and initiate its ubiquitination and degradation, thereby inhibiting the role of the JAK/STAT3 signaling pathway in promoting cell proliferation, metastasis, and survival. This image was created using Adobe Illustrator 2023 (https://www.adobe.com/products/illustrator.html)
Paper: The role of CUEDC1 in suppressing JAK1/STAT3 signaling pathway in esophageal cancer. Zhuo Li, et al. Sci Rep. 2026;16(NA). PMC13181093, F6
Pathway figure: CUEDC1 can directly bind to STAT3 and initiate its ubiquitination and degradation, thereby inhibiting the role of the JAK/STAT3 signaling pathway in promoting cell proliferation, metastasis, and survival
